Relations of Homo sapiens MOS in HumanCyc, through Pathway Commons
The pairs below are inferred automatically from reactions and complexes. Any citations are for those, not for the pair itself.

MOS catalyses a step that follows the step catalysed by OGA [PMID 11788610].